Regulon: MetJ regulon
Organism: Aggregatibacter aphrophilus NJ8700
Source: RegPrecise 3
Regulator type: Transcription factor
Regulation mode: repressor
Size: 6 genes in 4 operons
Method: comparative genomics reconstruction; positions are relative to the first gene's start codon
Biological process: Methionine metabolism; Methionine biosynthesis
Effector: S-adenosylmethionine
Regulator family: MetJ
Regulator locus tag: NT05HA_1785
Regulog: MetJ - Pasteurellales

Regulated operons:
Operon metN-metI-metQ
  Site: GGCATTCT-(0)-AGACGTCT at -65 (score 6.8)
  metN (NT05HA_2130): Methionine ABC transporter ATP-binding protein
  metI (NT05HA_2129): Methionine ABC transporter permease protein
  metQ (NT05HA_2128): Methionine ABC transporter substrate-binding protein
Operon metE
  Site: AGACGTTT-(0)-AGCCGTCT at -46 (score 7.9)
  metE (NT05HA_0341): 5-methyltetrahydropteroyltriglutamate-- homocysteine S-methyltransferase
Operon metX
  Site: AGATGTTT-(0)-AGACGTCT at -163 (score 7.9)
  metX (NT05HA_0899): Homoserine O-acetyltransferase (EC 2.3.1.31)
Operon metJ
  Sites: AGAAATCT-(0)-AGCAGTCT at -93 (score 6.8); AGCAGTCT-(0)-TCACGGCT at -85 (score 5.7)
  metJ (NT05HA_1785): S-adenosylmethionine-responsive transcriptional repressor MetJ
